RAD9-RAD1-HUS1-POLB complex

Organism: Homo sapiens

Subunits:
Checkpoint protein HUS1 (HUS1, UniProt O60921). Component of the 9-1-1 cell-cycle checkpoint response complex that plays a major role in DNA repair. The 9-1-1 complex is recruited to DNA lesion upon damage by the RAD17-replication factor C (RFC) clamp loader complex. Acts then as a sliding clamp platform on DNA for several proteins involved in long-patch base excision repair (LP-BER). The 9-1-1 complex stimulates DNA polymerase beta (POLB) activity by increasing its affinity for the 3'-OH end of the primer-template and stabilizes POLB to those sites where LP-BER proceeds; endonuclease FEN1 cleavage activity on substrates with double, nick, or gap flaps of distinct sequences and lengths; and DNA ligase I (LIG1) on long-patch base excision repair substrates. The 9-1-1 complex is necessary for the recruitment of RHNO1 to sites of double-stranded breaks (DSB) occurring during the S phase.
DNA polymerase beta (POLB, UniProt P06746), EC 2.7.7.7; 4.2.99.-. Repair polymerase that plays a key role in base-excision repair. Has 5'-deoxyribose-5-phosphate lyase (dRP lyase) activity that removes the 5' sugar phosphate and also acts as a DNA polymerase that adds one nucleotide to the 3' end of the arising single-nucleotide gap. Conducts 'gap-filling' DNA synthesis in a stepwise distributive fashion rather than in a processive fashion as for other DNA polymerases.
Cell cycle checkpoint protein RAD1 (RAD1, UniProt O60671), EC 3.1.11.2. Component of the 9-1-1 cell-cycle checkpoint response complex that plays a major role in DNA repair. The 9-1-1 complex is recruited to DNA lesion upon damage by the RAD17-replication factor C (RFC) clamp loader complex. Acts then as a sliding clamp platform on DNA for several proteins involved in long-patch base excision repair (LP-BER). The 9-1-1 complex stimulates DNA polymerase beta (POLB) activity by increasing its affinity for the 3'-OH end of the primer-template and stabilizes POLB to those sites where LP-BER proceeds; endonuclease FEN1 cleavage activity on substrates with double, nick, or gap flaps of distinct sequences and lengths; and DNA ligase I (LIG1) on long-patch base excision repair substrates. The 9-1-1 complex is necessary for the recruitment of RHNO1 to sites of double-stranded breaks (DSB) occurring during the S phase. Isoform 1 possesses 3'->5' double stranded DNA exonuclease activity.
Cell cycle checkpoint control protein RAD9A (RAD9A, UniProt Q99638), EC 3.1.11.2. Component of the 9-1-1 cell-cycle checkpoint response complex that plays a major role in DNA repair. The 9-1-1 complex is recruited to DNA lesion upon damage by the RAD17-replication factor C (RFC) clamp loader complex. Acts then as a sliding clamp platform on DNA for several proteins involved in long-patch base excision repair (LP-BER). The 9-1-1 complex stimulates DNA polymerase beta (POLB) activity by increasing its affinity for the 3'-OH end of the primer-template and stabilizes POLB to those sites where LP-BER proceeds; endonuclease FEN1 cleavage activity on substrates with double, nick, or gap flaps of distinct sequences and lengths; and DNA ligase I (LIG1) on long-patch base excision repair substrates. The 9-1-1 complex is necessary for the recruitment of RHNO1 to sites of double-stranded breaks (DSB) occurring during the S phase. RAD9A possesses 3'->5' double stranded DNA exonuclease activity. Its phosphorylation by PRKCD may be required for the formation of the 9-1-1 complex.